Relations of Homo sapiens GAD1 in Comparative Toxicogenomics Database, through Pathway Commons
Gene-to-gene relations here were derived automatically, often by joining two papers through a shared chemical. They need not mean that one gene acts on the other.

GAD1 changes the state of CHRNA5 [PMID 8388298, 9634146, 11875278, 12376704, 15368530, 15571623]; CHRNB1 [PMID 8388298, 9634146, 11875278, 12376704, 15368530, 15571623]; GABBR1 [PMID 9634146, 11125035, 11875278, 12376704, 15368530, 15571623 and 1 more]; GABBR2 [PMID 9634146, 11125035, 11875278, 12376704, 15368530, 15571623 and 1 more]; GABRA1 [PMID 1977069, 9316872, 9634146, 10825391, 11137757, 11812690 and 15 more]; GABRA2 [PMID 9634146, 10683198, 11875278, 12376704, 15368530, 15571623 and 1 more]; GABRA4 [PMID 9634146, 11875278, 12376704, 15368530, 15571623, 18762200 and 1 more]; GABRA6 [PMID 9316872, 9634146, 11875278, 12376704, 15368530, 15571623 and 1 more]; GABRB1 [PMID 1977069, 9634146, 10683198, 10825391, 11875278, 12376704 and 4 more]; GABRB2 [PMID 9634146, 11137757, 11812690, 11875278, 12376704, 12939268 and 11 more]; GABRB3 [PMID 9316872, 9634146, 11875278, 12376704, 15368530, 15571623 and 3 more]; GABRD [PMID 9634146, 11875278, 12376704, 15368530, 15571623, 18762200 and 1 more]; GABRE [PMID 9634146, 11875278, 12376704, 15368530, 15571623]; GABRG1 [PMID 9634146, 11875278, 12376704, 15368530, 15571623, 29038840]; GABRG2 [PMID 9316872, 9634146, 11137757, 11812690, 11875278, 12376704 and 12 more].
GAD1 controls production of gamma-aminobutyric acid [PMID 9634146, 11875278, 12376704, 15368530, 15571623].
GAD1 has its expression controlled by EGF [PMID 24758408]; ESR2 [PMID 19059307]; FGF2 [PMID 32733202]; NOG [PMID 27188386].
GAD1 has its state changed by CYP2B6 [PMID 20709133, 22281205, 35151785]; CYP3A4 [PMID 20709133, 35151785]; PDXK [PMID 15686475, 18346762, 35151785].
GAD1 is affected by 17beta-estradiol [PMID 15677881, 22154832, 24758408, 31614463]; 2,2',4,4'-Tetrabromodiphenyl ether [PMID 19095052]; 2,3,7,8-tetrachlorodibenzodioxine [PMID 12060831, 16714409, 20106945, 21296121, 21632981, 21802500 and 1 more]; 2-palmitoylglycerol [PMID 37199045]; 3-mercaptopropanoic acid; 4,4'-sulfonyldiphenol [PMID 31601247]; BKM120 [PMID 36139627]; Glyphosate; L-glutamic acid; Mipafox; N(alpha)-methyl-L-tryptophan [PMID 31054353]; N-ethylmaleimide [PMID 15836621]; O-methyleugenol [PMID 32234424]; Soman; VX nerve agent; Zinc deficiency [PMID 18356318]; acetic acid [PMID 17065238]; acrylamide [PMID 32763439]; aldehyde [PMID 25014914]; all-trans-retinoic acid [PMID 21934132]; antipsychotic agent [PMID 18923069]; belinostat [PMID 26272509, 27188386]; benzo[a]pyrene [PMID 20106945, 21632981, 21802500, 21871943, 22316170, 27901495 and 1 more]; bis(2-ethylhexyl) phthalate [PMID 31163220]; bisphenol A [PMID 31601247].
GAD1 is affected by butanal [PMID 26079696]; cadmium dichloride [PMID 12160620]; carbamazepine [PMID 25979313]; chlorpyrifos; cisplatin [PMID 27392435]; clozapine [PMID 12887421, 15061247, 17942719, 18923069]; cobalt dichloride [PMID 22941251]; cocaine [PMID 12629581]; cyclosporin A [PMID 27989131]; diazinon; diisopropyl fluorophosphate; dimethyl sulfoxide [PMID 17065238]; dioxygen [PMID 26516004]; dorsomorphin [PMID 27188386]; doxorubicin [PMID 17065238]; entinostat [PMID 26272509, 27188386]; fonofos [PMID 22847954]; fulvestrant [PMID 31601247]; hexadecanoic acid [PMID 37199045]; hydrogen peroxide [PMID 20044591]; lead(0) [PMID 28903495]; leflunomide [PMID 28988120]; malathion; methotrexate [PMID 24449571]; methylmercury chloride [PMID 23179753, 26272509, 27188386].
GAD1 is affected by nickel sulfate [PMID 22714537]; panobinostat [PMID 26272509, 27188386]; paraoxon; parathion [PMID 22847954]; pentanal [PMID 26079696]; perfluorooctanoic acid [PMID 23978341]; phenylmercury acetate [PMID 26272509, 27188386]; propanal [PMID 26079696]; pyridoxal 5'-phosphate [PMID 14681455, 17384644, 20636380]; quercetin [PMID 21632981]; raloxifene hydrochloride [PMID 19059307]; sarin; sodium arsenite [PMID 20376865, 22714537, 29301061]; sotorasib [PMID 36139627]; tamoxifen [PMID 19059307]; terbufos [PMID 22847954]; trametinib [PMID 36139627]; trichostatin A [PMID 24935251, 26272509, 27188386]; valproic acid [PMID 15737665, 23179753, 24383497, 24896083, 24935251, 25979313 and 4 more]; vorinostat [PMID 26272509, 27188386].